A human disease entry

Genes
* CLCN5 (chloride voltage-gated channel 5)

The disease described above: X-linked recessive nephrolithiasis with renal failure
KEGG disease H02147
Category: Urinary system disease

X-linked recessive nephrolithiasis with renal failure (XRN) is a form of X-linked hypercalciuric nephrolithiasis. It is characterized by recurrent nephrolithiasis, nephrocalcinosis, and progressive renal failure, associated with mutations in a renal chloride channel gene, CLCN5.

Parent group
* X-linked hypercalciuric nephrolithiasis

Classification
* Human diseases in ICD-11 classification > 16 Diseases of the genitourinary system > Diseases of the urinary system > GB90  Certain specified disorders of kidney or ureter

Cross-references
* ICD-11: GB90.4Y
* MeSH: C562901
* OMIM: 310468

References
* Scheinman SJ. X-linked hypercalciuric nephrolithiasis: clinical syndromes and chloride channel mutations. Kidney Int 53:3-17 (1998) PMID:9452994
* Schurman SJ et al. X-linked recessive nephrolithiasis: presentation and diagnosis in children. J Pediatr 132:859-62 (1998) PMID:9602200
